Reaction: Gibberellin A34 (MNXM1364237) + 2-oxoglutarate (MNXM1368744) + O2 (MNXM735438) = CO2 (MNXM13) + succinate (MNXM25) + Gibberellin A34-catabolite (MNXM8625) + H2O (WATER)
Mass and charge balanced.
Compounds:
- Gibberellin A34 (MNXM1364237; keggC:C11868), C19H24O6, charge 0, SMILES C=C1C[C@]23C[C@H]1CC[C@H]2[C@@]12C[C@H](O)[C@H](O)[C@](C)(C(=O)O1)[C@H]2[C@@H]3C(=O)O
- 2-oxoglutarate (MNXM1368744; chebi:16810), C5H4O5, charge -2, SMILES O=C([O-])CCC(=O)C(=O)[O-]
- O2 (MNXM735438; chebi:15379), O2, charge 0, SMILES O=O
- CO2 (MNXM13; chebi:16526), CO2, charge 0, SMILES O=C=O
- succinate (MNXM25; chebi:30031), C4H4O4, charge -2, SMILES O=C([O-])CCC(=O)[O-]
- Gibberellin A34-catabolite (MNXM8625; chebi:29594), C19H22O6, charge 0, SMILES C=C1C[C@]23C[C@H]1CC[C@H]2C1=CC(=O)[C@H](O)[C@@](C)(C(=O)O)[C@H]1[C@@H]3C(=O)O
- H2O (WATER; mnx:WATER), H2O, charge 0, SMILES [H]O[H]

The same reaction in each source database:
- MetaCyc: gibberellin A34 + 2-oxoglutarate + dioxygen => H+ + gibberellin A34-catabolite + succinate + CO2 + H2O
- ModelSEED: O2 + 2-Oxoglutarate + Gibberellin A34 = H2O + CO2 + Succinate + H+ + Gibberellin A34-catabolite

Names: RXN-292.c
EC numbers: 1.14.11.-; 1.14.20
Source identifiers: MetaCyc RXN-292, ModelSEED rxn23818
MetaNetX MNXR121642
